Paqr5, progestin and adipoQ receptor family member V (Mus musculus)
============================================================

Lipid-related gene in the LIPID MAPS Proteome Database (LMP000288). Gene ID 74090. UniProt Q9DCU0.

Synonyms: 0610010I15Rik; AV002411; BB115488; mPRg
Alternate names: membrane progestin receptor gamma; mPR gamma
Map Location: 9 9 C
Function: Steroid membrane receptor. Binds progesterone. May be involved in oocyte maturation (By similarity). {ECO:0000250}.
Similarity: Belongs to the ADIPOR family. {ECO:0000305}.
Subcellular Location: Membrane {ECO:0000250}; Multi-pass membrane protein {ECO:0000250}.
GO function: receptor activity (IBA); steroid binding (IEA)
GO process: multicellular organismal development (IEA); oogenesis (IEA)
GO component: integral component of membrane (IEA)
Domains: AdipoR/Haemolysin-III-related